The Ferroportin (Fpn) Family (TC 2.A.100)
=========================================

Transporter Classification Database family. Class 2: Electrochemical Potential-driven Transporters; subclass 2.A: Porters (uniporters, symporters, antiporters). Superfamily: Major Facilitator (MFS) Superfamily.

The Ferroportin Family is called the FPN1 family in Pfam. Ferroportin 1, also called FPN1, IREG1 or MTP1 (Slc11a3; Slc40a1) (570 aas) is an iron-regulated transporter that is found in the basolateral membranes of intestinal epithilia and in phagocytic cells of the reticuloendothelial system of mammals (Delaby et al., 2007). The protein catalyzes exit of divalent metal ions from the epithelial cell into the tissues. Orthologues in the mouse and humans have been characterized. Homologues are found in a variety of plants and animals. These proteins are of between 400 and 800 aas and exhibit 8-11 putative TMSs. IREG1 appears to have 10 - 12 TMSs based on hydropathy plots. Because ferroportin extrudes Fe2+ from the cell which has a membrane potential negative inside, ferroportin is presumed to function by cation (H+ or Na+) antiport. Studies with antisera to different epitopes of ferroportin (Fpn) indicated that it has 11 TMSs, with the C-terminus exposed on the cell surface (Yeh et al., 2011). Iron release from macrophages after erythrophagocytosis via ferroportin in the basolateral membrane is up-regulated by ferroportin 1 overexpression and down-regulated by hepcidin (Knutson et al. 2005).

Ferroportin is proposed to function in intestinal iron absorption as follows: (1) Fe3+ is reduced to Fe2+ by a ferric reductase localized to the apical membrane. (2) Fe2+ crosses the brush boarder membrane via the proton-coupled divalent cation transporter, DCT1 (TC# 2.A.55.2.2). (3) Fe2+ is exported across the basolateral membrane via FPN1 (IREG1). (4) A copper oxidase, hephaestin, converts Fe2+ to Fe3+ in preparation for binding by circulating transferrin. The liver-secreted peptide hormone, Hepcidin, binds to ferroportin, promoting internalization and degradation (Chen and Enns, 2011). Ferroportin can also function as a manganese exporter (Madejczyk and Ballatori, 2011). Reduced interactions between ferroportin and Hephaestin after iron ingestion indicated that dissociation is a regulatory mechanism for limiting further iron absorption (Yeh et al., 2011).

Ferroportin-1 is associated with excess iron deposits in human macrophages. It plays an essential role in iron recycling from erythrophagocytosed red cells. Its expression is regulated by increasing cytoplasmic iron or copper (Chung et al., 2004). Its expression after erythrophagocytosis in mouse macrophages is induced early by heme, followed by iron-mediated, post-transcriptional regulation of the exporter (Delaby et al., 2007). The distribution of DMT1 and ferroportin (FPN) in the apical versus basolateral membranes has been studied as a function of iron supply with surprising observations (Núñez et al., 2010).

There are two closely related paralogs of mammalian ferroportin (FPN) in Arabidopsis thaliana, IRON REGULATED1 (IREG1/FPN1) and IREG2/FPN2 (Morrissey et al., 2009). FPN1 localizes to the plasma membrane and is expressed in the stele, suggesting a role in vascular loading; FPN2 localizes to the vacuole and is expressed in the two outermost layers of the root in response to iron deficiency, suggesting a role in buffering metal influx. Consistent with these roles, fpn2 has a diminished iron deficiency response, whereas fpn1 fpn2 has an elevated iron deficiency response. Ferroportins also play a role in cobalt homeostasis; a survey of Arabidopsis accessions for ionomic phenotypes showed that truncation of FPN2 results in elevated shoot cobalt levels and leads to increased sensitivity to the metal. Conversely, loss of FPN1 abolishes shoot cobalt accumulation, even in the cobalt accumulating mutant frd3. Consequently, in the fpn1 fpn2 double mutant, cobalt cannot move to the shoot via FPN1 and is not sequestered in the root vacuoles via FPN2; instead, cobalt likely accumulates in the root cytoplasm causing fpn1 fpn2 to be even more sensitive to cobalt than fpn2 mutants. (Morrissey et al., 2009).

Ca2+ is required for human Fpn-mediated transport activity, and iron efflux is stimulated by extracellular Ca2+ in the physiological range of Ca2+, even though it is not transported. Deshpande et al. 2018 determined the crystal structure of a Ca2+-bound BbFpn, a prokaryotic orthologue (TC# 2.A.100.2.1), and found that Ca2+ is a cofactor that facilitates a conformational change critical to the transport cycle. They also identified a substrate pocket accommodating a divalent transition metal complexed with a chelator. These findings support a model of iron export by Fpn and suggest a link between plasma calcium and iron homeostasis (Deshpande et al. 2018). Dendritic cell-derived hepcidin acted on ferroportin-producing phagocytes to promote local iron sequestration, preventing iron uptake by bacteria, and promoting intestinal musal healing (Bessman et al. 2020). Hepsidin induces ferroportin degradation, and thus intracellular retention in cells, but in the absence of hepcidin, iron is released from the cells (Rescigno 2020). The role of the discontinuous TMS7 helix of human ferroportin involves formation of a salt-bridge between TMS1 and TMS7b during iron translocation, and the lack of this salt bridge might lead to protein instability (Le Tertre et al. 2021). Mouse ferroportin has been incorporated into saposin A picodiscs (see TC# 8.D.4 (Zhou et al. 2021). Alternative splicing generates a novel ferroportin isoform with a shorter C-terminal and intact iron- and hepcidin-binding properties (Juneja et al. 2024).

The transport reaction catalyzed by Ferroportin is:

Fe2+ (in) + nH+ (out) ⇌ Fe2+ (out) + nH+ (in)